Pathway figure: Multipurpose Drugs Active Against Both Plasmodium spp. and Microorganisms: Potential Application for New Drug Development
Paper: Multipurpose Drugs Active Against Both Plasmodium spp. and Microorganisms: Potential Application for New Drug Development. Takuro Endo, et al. Front Cell Infect Microbiol. 2021;11:797509. PMC8740689, F1
Automatic matches of the figure's words to Homo sapiens gene names (unchecked): DHPS, DHFR, FOS, PC

Caption: The targets of the drugs for Plasmodium parasites and viruses described in this article. For the cells and the organelles: RBC, red blood cell; PV, parasitophorous vacuole; PC, parasite cell; N, nucleus; FV, food vacuole; AP, apicoplast. The drugs: AMA, amantadine; ARPI, antiretroviral protease inhibitor; ART, artemisinin; CQ, chloroquine; FOS, fosmidomycin; IVR, ivermectin; ML, macrolides; PYR, pyrimethamine; SDX, sulfadoxine; TET, tetracycline. Proteins and pathway: DHFR, dihydrofolate reductase; DHPS, dihydropteroate synthase; Hb, hemoglobin; IMP, importin; NMP, non-mevalonate pathway; PM1, plasmepsin 1; PM4, plasmepsin 4.
